Pathway figure: Noncoding RNAs in DNA Repair and Genome Integrity
Paper: Noncoding RNAs in DNA Repair and Genome Integrity. Guohui Wan, et al. Antioxid Redox Signal. 2014 Feb 1;20(4):655-677. PMC3901350, FIG. 1.
Possible Homo sapiens genes, matched automatically to the figure's text: MRE11, H2AX, PARP1, RAD50, MDC1, RNF168, RNF8, BRCA1, ATM, ATR, CDC25A

Caption: The components of the canonical DNA damage response (DDR). The key proteins in the DDR pathway are summarized in the order of sensors, transducers, and effectors; while the effectors are involved in transcription activation, cell-cycle arrest, DNA repair, and apoptosis.
